Reaction: L-Carnitine + Propanoyl-CoA <-> Coenzyme A + O-Propanoylcarnitine (SABIO-RK)

Homo sapiens: carnitine O-acetyltransferase (EC 2.3.1.7).
  - Propanoyl-CoA + L-Carnitine => O-Propanoylcarnitine + Coenzyme A; rate law Michaelis-Menten; pH 8, 37 °C; Vmax 0.001317 mol s^-1 g^-1, concentration(Propanoyl-CoA) 1e-05 to 0.0002 M, Km(Propanoyl-CoA) 2.8e-05 M, concentration(L-Carnitine) 0.001 M
  - L-Carnitine + Propanoyl-CoA => Coenzyme A + O-Propanoylcarnitine; rate law Michaelis-Menten; pH 8, 37 °C; Km(L-Carnitine) 8.6e-05 M, concentration(Propanoyl-CoA) 0.0001 M, concentration(L-Carnitine) 0.0001 to 0.002 M, Vmax 0.001317 mol s^-1 g^-1
  - Coenzyme A + O-Propanoylcarnitine => Propanoyl-CoA + L-Carnitine; rate law Michaelis-Menten; pH 8, 25 °C; Km(O-Propanoylcarnitine) 0.00065 M, Vmax 0.0003933 mol s^-1 g^-1, concentration(Coenzyme A) 0.00019 M